MNXR112764: aclacinomycin N:oxygen oxidoreductase

Reaction: aclacinomycin N + O2 = aclacinomycin A + H2O2
Mass and charge balanced.
Compounds:
- aclacinomycin N (MNXM10559; chebi:77991), C42H55NO15, charge 0, SMILES CC[C@@]1(O)C[C@H](O[C@H]2C[C@H]([NH+](C)C)[C@H](O[C@H]3C[C@H](O)[C@H](O[C@H]4CC[C@H](O)[C@H](C)O4)[C@H](C)O3)[C@H](C)O2)C2=C(C=C3C(=O)C4=C(C(=O)C3=C2[O-])C(O)=CC=C4)[C@H]1C(=O)OC
- O2 (MNXM735438; chebi:15379), O2, charge 0, SMILES O=O
- aclacinomycin A (MNXM10562; chebi:77980), C42H53NO15, charge 0, SMILES CC[C@@]1(O)C[C@H](O[C@H]2C[C@H]([NH+](C)C)[C@H](O[C@H]3C[C@H](O)[C@H](O[C@H]4CCC(=O)[C@H](C)O4)[C@H](C)O3)[C@H](C)O2)C2=C(C=C3C(=O)C4=C(C(=O)C3=C2[O-])C(O)=CC=C4)[C@H]1C(=O)OC
- H2O2 (MNXM732620; chebi:16240), H2O2, charge 0, SMILES [H]OO[H]
EC numbers: 1.1.3.-; 1.1.3.45 (aclacinomycin-N oxidase)

The same reaction in each source database:
- KEGG R09334 (aclacinomycin N:oxygen oxidoreductase): Aclacinomycin N + Oxygen <=> Aclacinomycin A + Hydrogen peroxide
- MetaCyc RXN-14689: aclacinomycin N + dioxygen => aclacinomycin A + hydrogen peroxide
- Rhea 37423: aclacinomycin N + O2 = aclacinomycin A + H2O2
- ModelSEED rxn16175 (aclacinomycin N:oxygen oxidoreductase; R09334): O2 + Aclacinomycin N = H2O2 + Aclacinomycin A
